Ligand: Lrrtm1
Organism: Mus musculus
Protein name: Leucine-rich repeat transmembrane neuronal protein 1

Receptors in cell-cell communication lists:
- Nrxn1 (Neurexin-1): listed by ConnectomeDB2025; PMID 20519524, 30262834
- Nrxn2 (Neurexin-2): listed by ConnectomeDB2025; inferred from the human pair; PMID 20519524
- Nrxn3 (Neurexin-3): listed by ConnectomeDB2025; inferred from the human pair; PMID 20519524